Pathway figure: Overall organization of JNK signaling pathways
Paper: JNK Signaling: Regulation and Functions Based on Complex Protein-Protein Partnerships. András Zeke, et al. Microbiol Mol Biol Rev. 2016 Sep;80(3):793-835. PMC4981676, F1
Text mining of the figure suggests these Homo sapiens genes: CDC42, RAC1, TAB1, TAB2, RIPK2

Caption: Overall organization of JNK signaling pathways. JNK pathways are activated by a variety of extracellular stimuli (e.g., cytokines, pathogens, morphogenic factors, hormones) as well as intracellular stimuli (e.g., oxidative stress, DNA damage), converging on the three JNKs. These phosphorylate a variety of cytoplasmic as well as nuclear substrates and engage in direct (e.g., phosphorylation of MAP3Ks) as well as indirect (e.g., expression of the dual-specificity phosphatases MKP1 and MKP5) feedback circuits. The protein kinase members of the core MAPK pathway are displayed in red, while critical proteins directly controlling MAP3K activation are shown in green. Proteins further upstream of the pathway are colored turquoise, MKPs are blue, and substrates are yellow. Note that, for the purposes of clarity, not all the known proteins or possible pathways are shown here. Continuous arrows imply direct binding or direct enzymatic reactions, while dotted arrows show either indirect, multistep reactions or connections where the exact mechanism(s) is uncertain. Abbreviations (other than the protein names defined in the main text): GPCR, G-protein-coupled receptor; Ubi, ubiquitin (usually nondegradative, with Lys63 linkage).
